Gene cluster studied by experiment.
Organism: Klebsiella pneumoniae MEC097
Genome: NZ_MWQX02000053.1, 2616-8450
Loci: B4U61_RS26520-B4U61_RS26540 (B4U61_026100-B4U61_026120)
Evidence: recombinant protein expression, enzyme activity assay, liquid chromatography, growth assay
PMID: 34910566

Genes in order:

B4U61_RS26520, 1-816 (+): sugar phosphate isomerase/epimerase family protein
B4U61_RS26525, 944-2095 (+): signal transduction protein, Peripla_BP_1
B4U61_RS26530, 2123-3292 (+): CAZyme, GH179
B4U61_RS26535, 3372-4871 (+): transporter, TC 3.A.1.2.20
B4U61_RS26540, 4855-5835 (+): transporter, TC 3.A.1.2.15

The entry described above is levoglucosan degradation locus of Klebsiella pneumoniae MEC097 (PUL0675).